Caption: Proposed involvement of barrier dyfunction in the pathogenesis of non-infective chronic inflammatory diseases. (1) Under physiological circumstances, there is a tightly control of antigen trafficking from the gut lumen into the intestinal lamina propria (antigen sampling) that leads to mucosal tolerance, homeostasis and anergy mediated by the involvement of a variety immune cells and anti-inflammatory cytokines. (2) Following a variety of environmental stimuli, including gut microbiome imbalance (dysbiosis), paracellular permeability is increased secondary to the upregulation of specific pathways, including the zonulin pathway. (3) As a consequence of prolonged and uncontrolled antigen trafficking, innate immune response or immunoregulatory defects leads to the onset of inflammation with secondary production of pro-inflammatory cutokines, including TNF-aloha and IFN-gamma that, by themselves, are causing further increase in gut permeability by activating the myosin light chain kinake (MLCK) pathway. (4) This mechanism starts a vicious cycle of further increase in gut permeability and subsequent antigen trafficking that ultimately lead to break of tolerance and onset of chronci inflammatory diseases whose nature depends on the genetic host predisposition
Paper: Breaking Down Barriers: How Understanding Celiac Disease Pathogenesis Informed the Development of Novel Treatments. Francesco Valitutti, et al. Dig Dis Sci. ;64(7):1748-1758. PMC6586517, F2
Pathway figure: Proposed involvement of barrier dyfunction in the pathogenesis of non-infective chronic inflammatory diseases
